MNXR121525: type 2 galactoside alpha-(1,2)-fucosyltransferase

Reaction: GDP + an alpha-L-Fuc-(1->2)-beta-D-Gal-(1->4)-beta-D-GlcNAc derivative = GDP-beta-L-fucose + a beta-D-galactosyl-(1->4)-N-acetyl-beta-D-glucosaminyl derivative
Not balanced or not checked.
Compounds:
- GDP (MNXM1103285; chebi:58189), C10H12N5O11P2, charge -3, SMILES NC1=NC2=C(N=CN2[C@@H]2O[C@H](COP(=O)([O-])OP(=O)([O-])[O-])[C@@H](O)[C@H]2O)C(=O)N1
- an alpha-L-Fuc-(1->2)-beta-D-Gal-(1->4)-beta-D-GlcNAc derivative (MNXM163304; chebi:133510), C20H34NO15*, charge 0, SMILES [*]O[C@@H]1O[C@H](CO)[C@@H](O[C@@H]2O[C@H](CO)[C@H](O)[C@H](O)[C@H]2O[C@@H]2O[C@@H](C)[C@@H](O)[C@@H](O)[C@@H]2O)[C@H](O)[C@H]1NC(C)=O
- GDP-beta-L-fucose (MNXM1364176; chebi:57273), C16H23N5O15P2, charge -2, SMILES C[C@@H]1O[C@H](OP(=O)([O-])OP(=O)([O-])OC[C@H]2O[C@@H](N3C=NC4=C3N=C(N)NC4=O)[C@H](O)[C@@H]2O)[C@@H](O)[C@H](O)[C@@H]1O
- a beta-D-galactosyl-(1->4)-N-acetyl-beta-D-glucosaminyl derivative (MNXM730686; chebi:133507), C14H24NO11*, charge 0, SMILES [*]O[C@@H]1O[C@H](CO)[C@@H](O[C@@H]2O[C@H](CO)[C@H](O)[C@H](O)[C@H]2O)[C@H](O)[C@H]1NC(C)=O
EC numbers: 2.4.1.344 (type 2 galactoside alpha-(1,2)-fucosyltransferase)

The same reaction in each source database:
- MetaCyc RXN-18235: GDP-beta-L-fucose + a type 2 histo-blood group antigen precursor disaccharide => an H type 2 histo-blood group antigen + GDP + H+
- Rhea 50668: a beta-D-galactosyl-(1->4)-N-acetyl-beta-D-glucosaminyl derivative + GDP-beta-L-fucose = an alpha-L-Fuc-(1->2)-beta-D-Gal-(1->4)-beta-D-GlcNAc derivative + GDP + H(+)
